SB 203580
Danio rerio, Comparative Toxicogenomics Database, MeSH C093642

Interactions in context:
- SB 203580 inhibits the reaction [fenvalerate results in decreased phosphorylation of MTOR protein] (PMID 31734597)
- SB 203580 inhibits the reaction [fenvalerate results in decreased expression of SQSTM1 protein] (PMID 31734597)
- SB 203580 inhibits the reaction [fenvalerate results in decreased expression of TH protein] (PMID 31734597)

Effects on cell and tissue processes:
- SB 203580 inhibits the reaction [fenvalerate affects neuromuscular process controlling posture], in Embryo, Nonmammalian (PMID 31734597)
- SB 203580 inhibits the reaction [fenvalerate results in increased protein lipidation], in Embryo, Nonmammalian (PMID 31734597)
- SB 203580 inhibits the reaction [fenvalerate results in decreased swimming behavior] (PMID 31734597)
